Reaction: L-alanyl-gamma-D-glutamyl-meso-2,6-diaminopimeloyl-D-alanine [side 1] + H(+) [side 1] + ADP [side 1] + phosphate [side 1] = L-alanyl-gamma-D-glutamyl-meso-2,6-diaminopimeloyl-D-alanine [side 2] + ATP [side 1] + H2O [side 1]
Mass and charge balanced. Transport between compartments.
Compounds:
- L-alanyl-gamma-D-glutamyl-meso-2,6-diaminopimeloyl-D-alanine (MNXM163832; metacycM:CPD0-1082), C18H30N5O9, charge -1, SMILES C[C@H]([NH3+])C(=O)N[C@H](CCC(=O)N[C@@H](CCC[C@@H]([NH3+])C(=O)[O-])C(=O)N[C@H](C)C(=O)[O-])C(=O)[O-]
- H(+) (MNXM1; mnx:PROTON), H, charge 1, SMILES [H+]
- ADP (MNXM40333; chebi:456216), C10H12N5O10P2, charge -3, SMILES NC1=NC=NC2=C1N=CN2[C@@H]1O[C@H](COP(=O)([O-])OP(=O)([O-])[O-])[C@@H](O)[C@H]1O
- phosphate (MNXM9; chebi:43474), HO4P, charge -2, SMILES [H]OP(=O)([O-])[O-]
- ATP (MNXM3; chebi:30616), C10H12N5O13P3, charge -4, SMILES NC1=NC=NC2=C1N=CN2[C@@H]1O[C@H](COP(=O)([O-])OP(=O)([O-])OP(=O)([O-])[O-])[C@@H](O)[C@H]1O
- H2O (WATER; mnx:WATER), H2O, charge 0, SMILES [H]O[H]

The same reaction in each source database:
- ModelSEED: H2O [inside] + ATP [inside] + L-Ala-gamma-D-Glu-DAP-D-Ala [outside] = ADP [inside] + Phosphate [inside] + H+ [inside] + L-Ala-gamma-D-Glu-DAP-D-Ala [inside]

Names: oligopeptide-transporting ATPase; 3.6.3.23-RXN.ce.metaexp.CPD0-1082_CPD0-1082; ATP phosphohydrolase (oligopeptide-importing); oligopeptide permease
EC numbers: 3.6.3.23 (Transferred entry: 7.4.2.6)
Source identifiers: ModelSEED rxn18655
MetaNetX MNXR174967
